Organism: Rattus norvegicus
Source: PhosphoSitePlus regulatory sites

Modified sites with a known effect (4):
- S67 phosphorylation: SFLYRSDsDYDLSPK | process: cell cycle regulation | PMID 24815749
- S81 phosphorylation: KSMSRNSsIASDIHG | process: cell cycle regulation | PMID 24815749
- S245 phosphorylation: KKLMHSSsLTNSCIP | process: cell cycle regulation | PMID 24815749
- S585 phosphorylation: YQSTIPQsPSPAPDD | process: cell cycle regulation | PMID 24815749

Protein: Pde4d (phosphodiesterase 4D)
Protein type: EC 3.1.4.53; Nucleotide Metabolism - purine; Phosphodiesterase
UniProt: P14270-6
